Stk32c: innate immunity interactions
Curated in InnateDB. Organism: Mus musculus.

Egr2 interacts with Stk32c (physical association; Stk32c dna). chromatin immunoprecipitation assay, CD4-positive helper T cell, lymphoid tissue, PMID 23548837